Amino acid metabolism: Glycine, Serine and Threonine metabolism in an organism that the file does not name
Subsystem of OptFlux repository model iLB1027, a genome-scale metabolic model of an organism that the file does not name. It holds 6 reactions and 8 genes.
The model file names no subsystems; reactions are grouped by the subsystem or pathway that their identifiers have in BiGG, VMH, KEGG or MetaCyc, so a group may be only a fragment of its pathway.

1. homoserine dehydrogenase (HSDH_m), EC 1.1.1.3
   L-Aspartate 4-semialdehyde + NADH + H+ <=> L-Homoserine + NAD+  (mitochondrion)
   Genes: G_308798

2. threonine aldolase (THRA_m), EC 4.1.2.48, 4.1.2.5
   Glycine + Acetaldehyde <=> L-Threonine  (mitochondrion)
   Genes: G_307179

3. 3 phosphoglycerate oxidoreducatase; NAD dependent (SERA_m)
   3-Phospho-D-glycerate + NAD+ <=> 3-Phosphonooxypyruvate + NADH + H+  (mitochondrion)
   Genes: G_308015 or G_305962

4. phosphoserine aminotransferase (PSAT_m), EC 2.6.1.52
   L-Glutamate + 3-Phosphonooxypyruvate <=> O-Phospho-L-serine + 2-Oxoglutarate  (mitochondrion)
   Genes: G_308917

5. phosphoserine phosphatase (PSP_m), EC 3.1.3.3
   O-Phospho-L-serine + H2O => Phosphate + L-Serine  (mitochondrion)
   Genes: G_305647

6. L-serine deaminase (SAL_m)
   L-Serine <=> NH4+ + Pyruvate  (mitochondrion)
   Genes: G_311078 or G_307855

Genes: G_308917, G_305647, G_308798, G_311078, G_307855, G_307179, G_308015, G_305962